# HNRNPUL1 protein (gene HNRNPUL1, UniProt A4FUC2, BMDBP01734)

Organism: Bos taurus
Type: enzyme
General function: Involved in nucleic acid binding

## Associated metabolites
trans-Aconitic acid